EC 2.1.1.86: tetrahydromethanopterin S-methyltransferase (BRENDA)
Reaction: 5-Methyl-5,6,7,8-tetrahydromethanopterin + CoM + 2 Na+/in = 5,6,7,8-tetrahydromethanopterin + 2-(methylsulfanyl)ethane-1-sulfonate + 2 Na+/out
Class: Transferases > Transferring one-carbon groups > Methyltransferases
Synonyms: 5-methyl-5,6,7,8-tetrahydromethanopterin:coenzyme M methyltransferase, 5-methyl-5,6,7,8-tetrahydrosarcinapterin:coenzyme M methyltransferase, CH3-THMPT:HS-CoM methyltransferase, CH3-THMPT:HSCoM methyltransferase, CmtA, cytoplasmic methyltransferase A, H,MPT:coenzyme M methyltransferase, H4MPT, MA4384, methyl-tetrahydromethanopterin methyltransferase, methyl-tetrahydromethanopterin:coenzyme-M methyltransferase, methyl-tetrahydromethanopterin:CoM methyltransferase, methyltransferase, tetrahydromethanopterin, MTR, MtrA-H, N5-methyltetrahydromethanopterin: coenzyme M methyltransferase, N5-methyltetrahydromethanopterin:coenzyme M methyltransferase, tetrahydromethanopterin methyltransferase
BRENDA pathways: methanogenesis from CO2
MetaCyc pathways: methanogenesis from H2 and CO2; methanogenesis from acetate; methanogenesis from methoxylated aromatic compounds; methyl-coenzyme M oxidation to CO2
KEGG pathways: Methane metabolism; Microbial metabolism in diverse environments

Sauer, F.D. Tetrahydromethanopterin methyltransferase, a component of the methane synthesizing complex of Methanobacterium thermoautotrophicum (1986), Biochem. Biophys. Res. Commun., 136, 542-547.
Organisms: Methanothermobacter thermautotrophicus
Natural substrates and products: 5-methyl-5,6,7,8-tetrahydromethanopterin + 2-mercaptoethanesulfonate <=> 5,6,7,8-tetrahydromethanopterin + 2-(methylthio)ethanesulfonate (involved in the formation of methane from CO)
Substrates and products: 5-methyl-5,6,7,8-tetrahydromethanopterin + 2-mercaptoethanesulfonate <=> 5,6,7,8-tetrahydromethanopterin + 2-(methylthio)ethanesulfonate
KM: 0.88 mM for 5,6,7,8-tetrahydromethanopterin; 3.7 mM for (2-methylthio)ethanesulfonate
pH optimum: 6.7
pH range: 6-7 (sharp decrease in activity below pH 6.0 and above pH 7.0)
Temperature optimum: 60 °C (assay at)
Thermal stability: 100 °C (5 min, inactivation)
Oxidation stability: oxygen-sensitive

Welander, P.V.; Metcalf, W.W. Mutagenesis of the C1 oxidation pathway in Methanosarcina barkeri: new insights into the Mtr/Mer bypass pathway (2008), J. Bacteriol., 190, 1928-1936.
Organisms: Methanosarcina barkeri
Variants: DELTAmtr (mutants lacking H4MPT:coenzyme M methyltransferase-encoding operon (DELTAmtr), the methylene-H4MPT reductase encoding gene (DELTAmer), the methylene-H4MPT dehydrogenase-encoding gene (DELTAmtd), and the formyl-methanofuran: H4MPT formyl-transferase-encoding gene (DELTAftr) fail to grow using either methanol or H2/CO2 as a growth substrate, indicating that there is an absolute requirement for the C1 oxidation/reduction pathway for hydrogenotrophic and methylotrophic methanogenesis. Mutants also fail to grow on acetate. DELTAmtr and DELTAmer mutants are capable of producing methane from methanol. Thus, there is an Mtr/Mer bypass pathway that allows oxidation of methanol to the level of methylene-H4MPT in Methanosarcina barkeri. Formaldehyde may be an intermediate in this bypass. DELTAmer and DELTAmtr mutants are able to grow on a combination of methanol plus acetate)
Names used: H4MPT; methyl-tetrahydromethanopterin methyltransferase

Lienard, T.; Becher, B.; Marschall, M.; Bowien, S.; Gottschalk, G. Sodium ion translocation by N5-methyltetrahydromethanopterin: coenzyme M methyltransferase from Methanosarcina mazei Gö1 reconstituted in ether lipid liposomes (1996), Eur. J. Biochem., 239, 857-864.
Organisms: Methanosarcina mazei, Methanosarcina mazei DSM 3647
Protein: mtrB (P80655), mtrD (P80653), mtrE (P80651), mtrF (P80654), mtrG (P80656), mtrH (P80650) (P80655: subunit B, P80653: subunit D, P80651: subunit E, P80654: subunit F, P80656: subunit G, P80650: subunit H) [Methanosarcina mazei, Methanosarcina mazei DSM 3647]
Natural substrates and products: 5-methyl-5,6,7,8-tetrahydromethanopterin + 2-mercaptoethanesulfonate -> 5,6,7,8-tetrahydromethanopterin + 2-(methylthio)ethanesulfonate (2-mercaptoethanesulfonate i.e. coenzyme M. The enzyme uses the methylation of coenzyme M (HS-CoM) by methyl-tetrahydromethanopterin to drive an energy-conserving sodium ion pump) [Methanosarcina mazei, Methanosarcina mazei DSM 3647]
Substrates and products: 5-methyl-5,6,7,8-tetrahydromethanopterin + 2-mercaptoethanesulfonate -> 5,6,7,8-tetrahydromethanopterin + 2-(methylthio)ethanesulfonate (2-mercaptoethanesulfonate i.e. coenzyme M. The enzyme uses the methylation of coenzyme M (HS-CoM) by methyl-tetrahydromethanopterin to drive an energy-conserving sodium ion pump. 1.7 mol Na+ per mol of methyl groups transferred are translocated) [Methanosarcina mazei, Methanosarcina mazei DSM 3647]; methylcobalamin + 2-mercaptoethanesulfonate -> ? (at 13.6% of the activity compared to 5-methyl-5,6,7,8-tetrahydromethanopterin) [Methanosarcina mazei, Methanosarcina mazei DSM 3647]; N5-methyltetrahydrofolate + 2-mercaptoethanesulfonate -> ? (at 31.8% of the activity compared to 5-methyl-5,6,7,8-tetrahydromethanopterin) [Methanosarcina mazei, Methanosarcina mazei DSM 3647]
Cofactors: corrinoid [Methanosarcina mazei]
Metals and ions: Na+ (maximum activity at 1 mM Na+) [Methanosarcina mazei]
Specific activity: 10.4 µmol/min/mg (37°C, pH 6.9) [Methanosarcina mazei]
Localisation: membrane (membrane associated enzyme) [Methanosarcina mazei]
Source tissue: culture condition:acetate-grown cell [Methanosarcina mazei]
Subunits: x * 34000 + x * 28000 + x * 20000 + x * 13000 + x * 12000 + x * 9000, SDS-PAGE [Methanosarcina mazei]
Molecular weight: 9000 Da (x * 34000 + x * 28000 + x * 20000 + x * 13000 + x * 12000 + x * 9000, SDS-PAGE) [Methanosarcina mazei]; 12000 Da (x * 34000 + x * 28000 + x * 20000 + x * 13000 + x * 12000 + x * 9000, SDS-PAGE) [Methanosarcina mazei]; 13000 Da (x * 34000 + x * 28000 + x * 20000 + x * 13000 + x * 12000 + x * 9000, SDS-PAGE) [Methanosarcina mazei]; 20000 Da (x * 34000 + x * 28000 + x * 20000 + x * 13000 + x * 12000 + x * 9000, SDS-PAGE) [Methanosarcina mazei]; 28000 Da (x * 34000 + x * 28000 + x * 20000 + x * 13000 + x * 12000 + x * 9000, SDS-PAGE) [Methanosarcina mazei]; 34000 Da (x * 34000 + x * 28000 + x * 20000 + x * 13000 + x * 12000 + x * 9000, SDS-PAGE) [Methanosarcina mazei]; 380000 Da (non-denaturing gradient PAGE) [Methanosarcina mazei]
pH optimum: 7-7.5 [Methanosarcina mazei]
Temperature optimum: 37 °C (assay at) [Methanosarcina mazei]
Stability: during purification, the enzyme is stabilized with 0.01 mM hydroxocobalamin [Methanosarcina mazei]
Names used: H,MPT:coenzyme M methyltransferase [Methanosarcina mazei]; N5-methyltetrahydromethanopterin: coenzyme M methyltransferase [Methanosarcina mazei]

Lienard, T.; Gottschalk, G. Cloning, sequencing and expression of the genes encoding the sodium translocating N5-methyltetrahydromethanopterin: coenzyme M methyltransferase of the methylotrophic archaeon Methanosarcina mazei Gö1 (1998), FEBS Lett., 425, 204-208.
Organisms: Methanosarcina mazei, Methanosarcina mazei DSM 3647
Protein: mtrA (O59640), mtrB (P80655), mtrC (O59638), mtrD (P80653), mtrE (P80651), mtrF (P80654), mtrG (P80656), mtrH (P80650) (O59640: subunit A, P80655: subunit B, O59638: subunit C, P80653: subunit D, P80651: subunit E, P80654: subunit F, P80656: subunit G, P80650: subunit H) [Methanosarcina mazei, Methanosarcina mazei DSM 3647]
Substrates and products: 5-methyl-5,6,7,8-tetrahydromethanopterin + 2-mercaptoethanesulfonate -> 5,6,7,8-tetrahydromethanopterin + 2-(methylthio)ethanesulfonate (the enzyme uses a transmethylation reaction to drive an energy-conserving sodium ion pump) [Methanosarcina mazei, Methanosarcina mazei DSM 3647]
Localisation: membrane (membrane-associated enzyme) [Methanosarcina mazei]
Cloning: all of these subunits are shown to be heterologously expressed in minicells of the Escherichia coli mutant DK6. Sequence comparisons with the methyltransferases of thermophilic and hypothermophilic methanogenic archaea [Methanosarcina mazei]
Names used: N5-methyltetrahydromethanopterin:coenzyme M methyltransferase [Methanosarcina mazei]

Peterson, J.R.; Labhsetwar, P.; Ellermeier, J.R.; Kohler, P.R.; Jain, A.; Ha, T.; Metcalf, W.W.; Luthey-Schulten, Z. Towards a computational model of a methane producing archaeum (2014), Archaea, 2014, 898453.
Organisms: Methanosarcina acetivorans
Natural substrates and products: 5,6,7,8-tetrahydromethanopterin + methyl-coenzyme M <=> 5-methyl-5,6,7,8-tetrahydromethanopterin + coenzyme M + H+; 5-methyl-5,6,7,8-tetrahydromethanopterin + coenzyme M + H+ <=> 5,6,7,8-tetrahydromethanopterin + methyl-coenzyme M
Names used: methyl-tetrahydromethanopterin:coenzyme-M methyltransferase; MTR

Vepachedu, V.R.; Ferry, J.G. Role of the fused corrinoid/methyl transfer protein CmtA during CO-dependent growth of Methanosarcina acetivorans (2012), J. Bacteriol., 194, 4161-4168.
Organisms: Methanosarcina acetivorans
Protein: MA_4384 (Q8THX4)
Natural substrates and products: 5-methyl-5,6,7,8-tetrahydromethanopterin + coenzyme M -> 5,6,7,8-tetrahydromethanopterin + methyl-coenzyme M; 5-methyl-5,6,7,8-tetrahydrosarcinapterin + coenzyme M -> 5,6,7,8-tetrahydrosarcinapterin + methyl-coenzyme M
Substrates and products: 5,6,7,8-tetrahydromethanopterin + methylcob(III)alamin -> 5-methyl-5,6,7,8-tetrahydromethanopterin + cob(III)alamin
KM: 0.135 mM for 5-Methyl-5,6,7,8-tetrahydromethanopterin (at 37°C in 50 mM MOPS-KOH (pH 7.0)); 0.277 mM for coenzyme M (at 37°C in 50 mM MOPS-KOH (pH 7.0))
Function: physiological function (CmtA is a soluble 5-methyl-5,6,7,8-tetrahydrosarcinapterin:coenzyme M methyltransferase postulated to supplement the membrane-bound 5-methyl-5,6,7,8-tetrahydromethanopterin:coenzyme M methyltransferase during CO-dependent growth of Methanosarcina acetivorans)
Localisation: cytoplasm (CmtA); membrane (MtrA-H); soluble (CmtA)
Subunits: x * 69000, SDS-PAGE
Molecular weight: 69000 Da (x * 69000, SDS-PAGE)
Cloning: expressed in Escherichia coli Rosetta (DE3) cells
Names used: 5-methyl-5,6,7,8-tetrahydromethanopterin:coenzyme M methyltransferase; 5-methyl-5,6,7,8-tetrahydrosarcinapterin:coenzyme M methyltransferase; CH3-THMPT:HS-CoM methyltransferase; CH3-THMPT:HSCoM methyltransferase; CmtA; cytoplasmic methyltransferase A; MA4384; methyl-tetrahydromethanopterin:CoM methyltransferase; MtrA-H

Upadhyay, V.; Ceh, K.; Tumulka, F.; Abele, R.; Hoffmann, J.; Langer, J.; Shima, S.; Ermler, U. Molecular characterization of methanogenic N5-methyl-tetrahydromethanopterin coenzyme M methyltransferase (2016), Biochim. Biophys. Acta, 1858, 2140-2144 .
Organisms: Methanothermobacter marburgensis
Natural substrates and products: 5-methyl-5,6,7,8-tetrahydromethanopterin + CoM + 2 Na+/in => 5,6,7,8-tetrahydromethanopterin + 2-(methylsulfanyl)ethane-1-sulfonate + 2 Na+/out
Cofactors: Cobalamin
Localisation: cytoplasmic membrane
Subunits: heterotrimer
Molecular weight: 430000 Da (laser induced liquid bead ion desorption mass spectrometry or gel filtration and multi-angle light scattering)
Purification: DEAE Sepharose column chromatography and Superose-6 gel filtration
Names used: MTR; MtrABCDEFGH; N5-methyl-tetrahydromethanopterin: coenzyme M methyltransferase

Wagner, T.; Ermler, U.; Shima, S. MtrA of the sodium ion pumping methyltransferase binds cobalamin in a unique mode (2016), Sci. Rep., 6, 28226 .
Organisms: Methanocaldococcus jannaschii, Methanothermus fervidus, Methanothermus fervidus ATCC 43054
Protein: mtrA (E3GWY7) [Methanothermus fervidus, Methanothermus fervidus ATCC 43054]
Natural substrates and products: 5-methyl-5,6,7,8-tetrahydromethanopterin + CoM + 2 Na+/in -> 5,6,7,8-tetrahydromethanopterin + 2-(methylsulfanyl)ethane-1-sulfonate + 2 Na+/out [Methanocaldococcus jannaschii, Methanothermus fervidus, Methanothermus fervidus ATCC 43054]
Cofactors: Cobalamin [Methanocaldococcus jannaschii, Methanothermus fervidus]
Localisation: cytoplasm [Methanothermus fervidus]; membrane [Methanocaldococcus jannaschii]
Crystal structure: in complex with either hydroxocobalamin or methylcobalamin, vapor diffusion method, using 26% (w/v) PEG 3000, 100 mM Na citrate pH 5.5 [Methanothermus fervidus]; in complex with either hydroxocobalamin or methylcobalamin, vapor diffusion method, using 26% (w/v) PEG 3000, 2.2 M DL-malate pH 7.6, 100 mM Tris-HCl pH 8.0 [Methanocaldococcus jannaschii]
Cloning: expressed in Escherichia coli BL21(DE3) cells [Methanocaldococcus jannaschii, Methanothermus fervidus]
Purification: Ni2+ -charged HiTrap column chromatography [Methanocaldococcus jannaschii, Methanothermus fervidus]
Names used: CH3-H4MPT: CoM-SH methyltransferase complex [Methanocaldococcus jannaschii, Methanothermus fervidus]; methyl-tetrahydromethanopterin:coenzyme M methyltransferase complex [Methanocaldococcus jannaschii, Methanothermus fervidus]; MtrA-H complex [Methanocaldococcus jannaschii, Methanothermus fervidus]